MNXR94767: 2-Acyl-sn-glycero-3-phosphoglycerol (n-C16:0) transporter via facilitated diffusion (periplasm)

Reaction: 2-hexadecanoyl-sn-glycero-3-phospho-(1'-sn-glycerol) (MNXM34740) [side 1] = 2-hexadecanoyl-sn-glycero-3-phospho-(1'-sn-glycerol) (MNXM34740) [side 2]
Mass and charge balanced. Transport between compartments.
Compounds:
- 2-hexadecanoyl-sn-glycero-3-phospho-(1'-sn-glycerol) (MNXM34740; slm:000046415), C22H44O9P, charge -1, SMILES CCCCCCCCCCCCCCCC(=O)O[C@H](CO)COP(=O)([O-])OC[C@@H](O)CO

The same reaction in each source database:
- BiGG 2AGPG160tipp (2-Acyl-sn-glycero-3-phosphoglycerol (n-C16:0) transporter via facilitated diffusion (periplasm)): 2-Acyl-sn-glycero-3-phosphoglycerol (n-C16:0) [cytosol] = 2-Acyl-sn-glycero-3-phosphoglycerol (n-C16:0) [periplasm]
